AMP biosynthesis via salvage pathway in Cutibacterium acnes (strain DSM 16379 / KPA171202) (Propionibacterium acnes)

Class: Purine metabolism

Sub-pathway: AMP from ADP
Step 1 of 1: Adenylate kinase, gene adk (PPA1834), UniProt Q6A6Q4, EC 2.7.4.3
  AMP + ATP = 2 ADP [RHEA:12973]
  Location: Cytoplasm
  Function: Catalyzes the reversible transfer of the terminal phosphate group between ATP and AMP. Plays an important role in cellular energy homeostasis and in adenine nucleotide metabolism.
  Evidence for the pathway: by sequence model

Sub-pathway: AMP from adenine
Step 1 of 1: Adenine phosphoribosyltransferase, gene apt (PPA1164), UniProt Q6A8K3, EC 2.4.2.7
  AMP + diphosphate = 5-phospho-alpha-D-ribose 1-diphosphate + adenine [RHEA:16609]
  Location: Cytoplasm
  Evidence for the pathway: by sequence model
